Pathway figure: IPA® analysis of signalling pathways of the genes differentially expressed upon lysozyme treatment
Paper: Lysozyme-Induced Transcriptional Regulation of TNF-α Pathway Genes in Cells of the Monocyte Lineage. Alberta Bergamo, et al. Int J Mol Sci. 2019 Nov;20(21):5502. PMC6862675, Figure 4
Candidate Homo sapiens genes, from OCR of the figure and alias matching: UBC, VIM, ELN, FYN, ADM, GDF1, IFI6, PLAUR, IL36A, KHDRBS1, LRIF1, RGS1

Caption: IPA® analysis of signalling pathways of the genes differentially expressed upon lysozyme treatment. U937 cells were treated with lysozyme 15 μg/mL for 1 h and analysed immediately at the end of the treatment (1 h). Down-regulated genes by lysozyme treatment are marked in green, up-regulated genes are marked in red, orange colour indicates the prediction of an activation, blue colour the prediction of an inhibition; continuous line indicates direct relationships, dashed line indicates an indirect relationship (one or more intermediates), yellow colour indicates relationships non-consistent with the state of the down-stream molecule, grey colour indicates an unpredicted effect.
